Reaction: 20-dihydroxyleukotriene B4 = 20-oxo-leukotriene B4 + H2O
Mass and charge balanced.

The same reaction in each source database:
- BiGG: 20-dihydroxyleukotriene B4 = H2O H2O + 20-oxo-leukotriene B4

Names: RE3017

Source identifiers: BiGG RE3017R
MetaNetX MNXR103771
